Pathway: polypeptide chain elongation
Organism: Desulforamulus reducens (strain ATCC BAA-1160 / DSM 100696 / MI-1) (Desulfotomaculum reducens)

Class: Protein biosynthesis

Member: Elongation factor P, gene efp (Dred_1052), UniProt A4J3D4
  Location: Cytoplasm
  Function: Involved in peptide bond synthesis. Stimulates efficient translation and peptide-bond synthesis on native or reconstituted 70S ribosomes in vitro. Probably functions indirectly by altering the affinity of the ribosome for aminoacyl-tRNA, thus increasing their reactivity as acceptors for peptidyl transferase.
  Evidence for the pathway: by sequence model
